MAK
Type: protein
Organism: Homo sapiens
Identifier: P20794
Protein name: Serine/threonine-protein kinase MAK

Curated causal relations that act on it:
1. MAK (Serine/threonine-protein kinase MAK) up-regulates the activity of MAK by phosphorylation at Thr157 (LRSQPPYtDYVSTRW), Tyr159 (SQPPYTDyVSTRWYR).
  Evidence (PMID 21986944; Homo sapiens): We conclude that dual phosphorylation on the TDY motif is crucial for MAK activity, and that the autokinase activity is required for this phosphorylation